EC 1.14.14.137: (+)-abscisic acid 8'-hydroxylase

Other names: (+)-ABA 8'-hydroxylase; ABA 8'-hydroxylase; CYP707A1
Class: Oxidoreductases (EC 1.-.-.-) > Acting on paired donors, with incorporation or reduction of molecular oxygen. The oxygen incorporated need not be derived from O2 (EC 1.14.-.-) > With reduced flavin or flavoprotein as one donor, and incorporation of one atom of oxygen (EC 1.14.14.-)
Reaction catalysed:
- 2-cis-(+)-abscisate + reduced [NADPH--hemoprotein reductase] + O2 = (+)-8'-hydroxyabscisate + oxidized [NADPH--hemoprotein reductase] + H2O + H(+)
Rhea reactions: 2-cis-(+)-abscisate + reduced [NADPH--hemoprotein reductase] + O2 = (+)-8'-hydroxyabscisate + oxidized [NADPH--hemoprotein reductase] + H2O + H(+) (RHEA:12897)
Comments:
- A cytochrome P450 (heme-thiolate) protein found in plants.
- Catalyzes the first step in the oxidative degradation of abscisic acid and is considered to be the pivotal enzyme in controlling the rate of degradation of this plant hormone.
- CO inhibits the reaction, but its effects can be reversed by the presence of blue light.
- The 8'-hydroxyabscisate formed can be converted into (-)-phaseic acid, most probably spontaneously.
- Formerly EC 1.14.13.93.
Cofactors recorded on its proteins: heme (12)
Pathways recorded on its proteins:
- Plant hormone degradation; abscisic acid degradation (12)

Swiss-Prot proteins (12 in 4 organisms):
- Arabidopsis thaliana (Mouse-ear cress): CYP707A1 (Q949P1), CYP707A2 (O81077), CYP707A3 (Q9FH76), CYP707A4 (Q9LJK2)
- Oryza sativa subsp. indica (Rice): CYP707A5 (Q09J79), CYP707A6 (Q09J78), CYP707A7 (A2Z212)
- Oryza sativa subsp. japonica (Rice): CYP707A5 (Q05JG2), CYP707A6 (Q6ZDE3), CYP707A7 (Q0J185)
- Solanum lycopersicum (Tomato) (Lycopersicon esculentum): CYP707A1 (A9QNE7), CYP707A2 (K4CI52)
